MNXR197058: Dol-P-Glc:Glc1Man9GlcNAc2-PP-Dol alpha-1,3-glucosyltransferase

Reaction: CPD-5169 + a dolichyl beta-D-glucosyl phosphate = CPD-5170 + H(+) + C80 dolichol phosphate
Mass and charge balanced.
EC numbers: 2.4.1.265 (dolichyl-P-Glc:Glc1Man9GlcNAc2-PP-dolichol alpha-1,3-glucosyltransferase)

The same reaction in each source database:
- ModelSEED rxn24097 (Dol-P-Glc:Glc1Man9GlcNAc2-PP-Dol alpha-1,3-glucosyltransferase; ALG8; RXN-5471.c; dolichyl-P-Glc:Glc1Man2GlcNAc2-PPdolichol alpha-1,3-glucosyltransferase): CPD-166 + CPD-5169 = H+ + CPD-5170 + DOLICHOLP
- ModelSEED rxn24098 (Dol-P-Glc:Glc1Man9GlcNAc2-PP-Dol alpha-1,3-glucosyltransferase; ALG8; RXN-5471.r; dolichyl-P-Glc:Glc1Man2GlcNAc2-PPdolichol alpha-1,3-glucosyltransferase): CPD-166 + CPD-5169 = H+ + CPD-5170 + DOLICHOLP
